EC 2.3.1.168: dihydrolipoyllysine-residue (2-methylpropanoyl)transferase (BRENDA)
Reaction: 2-methylpropanoyl-CoA + enzyme N6-(dihydrolipoyl)lysine = CoA + enzyme N6-(S-[2-methylpropanoyl]dihydrolipoyl)lysine
Class: Transferases > Acyltransferases > Transferring groups other than aminoacyl groups
Synonyms: Bkd, BKDH, DBT, dihydrolipoamide branched chain transacylase, dihydrolipoyl transacetylase, DLD, E2, E2p, More
KEGG pathways: Biosynthesis of secondary metabolites; Valine, leucine and isoleucine degradation
MetaCyc pathways: 2-oxoisovalerate decarboxylation to isobutanoyl-CoA

Protein in Bos taurus: studied in [Chuang 1984, Chuang 1985, Hu 1986, Chuang 1991, Ansari 1994, Chuang 2000, Wynn 1994]
Reaction and mechanism in Bos taurus: 2-methylpropanoyl-CoA + enzyme N6-(dihydrolipoyl)lysine = CoA + enzyme N6-(S-[2-methylpropanoyl]dihydrolipoyl)lysine (random bi bi mechanism) [Chuang 1984]; 2-methylpropanoyl-CoA + enzyme N6-(dihydrolipoyl)lysine = CoA + enzyme N6-(S-[2-methylpropanoyl]dihydrolipoyl)lysine (His391 is involved in the catalytic reaction) [Chuang 1991]; 2-methylpropanoyl-CoA + enzyme N6-(dihydrolipoyl)lysine = CoA + enzyme N6-(S-[2-methylpropanoyl]dihydrolipoyl)lysine (the active site is located in the inner core domain) [Chuang 2000]
Natural substrates and products in Bos taurus: 2-methylpropanoyl-CoA + enzyme N6-(dihydrolipoyl)lysine <=> CoA + enzyme N6-(S-[2-methylpropanoyl]dihydrolipoyl)lysine [Chuang 1984]; 2-methylpropanoyl-CoA + enzyme N6-(dihydrolipoyl)lysine -> CoA + enzyme N6-(S-[2-methylpropanoyl]dihydrolipoyl)lysine [Chuang 1985, Hu 1986]; 2-methylpropanoyl-CoA + enzyme N6-(dihydrolipoyl)lysine -> CoA + enzyme N6-(S-[2-methylpropanoyl]dihydrolipoyl)lysine (multienzyme complex, scheme of the reaction steps) [Chuang 1991]
Substrates and products in Bos taurus: 2-methylpropanoyl-CoA + dihydrolipoamide <=> CoA + S-2-methylpropanoyldihydrolipoamide (product: identification by mass spectrometry) [Chuang 1984]; acetyl-CoA + dihydrolipoamide <=> CoA + S-acetyldihydrolipoamide (low activity) [Chuang 1984]; isobutyryl-CoA + dihydrolipoamide <=> CoA + S-isobutyryldihydrolipoamide [Chuang 1984]; isovaleryl-CoA + dihydrolipoamide <=> CoA + S-isovaleryldihydrolipoamide [Chuang 1984]; 2-methylpropanoyl-CoA + enzyme N6-(dihydrolipoyl)lysine -> CoA + enzyme N6-(S-[2-methylpropanoyl]dihydrolipoyl)lysine (enzyme contains 1 lipoyl residue per E2 chain of branched-chain 2-oxo acid dehydrogenase) [Hu 1986]; 2-methylpropanoyl-CoA + enzyme N6-(dihydrolipoyl)lysine -> CoA + enzyme N6-(S-[2-methylpropanoyl]dihydrolipoyl)lysine [Chuang 1991, Ansari 1994, Wynn 1994]; isovaleryl-CoA + dihydrolipoamide <=> CoA + S-isovaleryldihydrolipoamide (recombinant enzyme, i.e. E2 domain, overexpressed in Escherichia coli) [Chuang 1991]; 2-methylpropanoyl-CoA + enzyme N6-(dihydrolipoyl)lysine -> CoA + enzyme N6-(S-[2-methylpropanoyl]dihydrolipoyl)lysine (recombinant apo-E2 devoid of lipoic acid is fully active) [Chuang 2000]
Inhibitors (-) in Bos taurus: arsenite (strong inhibition) [Chuang 1984]; CoA (product inhibition, competitive to acyl-CoA, noncompetitive to dihydrolipoamide) [Chuang 1984]; Mg2+ [Chuang 1984]; limited proteolysis by trypsin results in the complete loss of the overall activity of the enzyme complex, but does not affect dihydrolipoyllysine-residue (2-methylpropanoyl)transferase activity; NEM and thiamine diphosphate have no effect [Chuang 1984]
KM in Bos taurus: kinetics [Chuang 1984]; 0.05 mM for isovaleryl-CoA (pH 7.4, 37°C) [Chuang 1984]; 0.1 mM for isobutyryl-CoA (pH 7.4, 37°C) [Chuang 1984]; 0.11 mM for acetyl-CoA (pH 7.4, 37°C) [Chuang 1984]; 2 mM for 6,8-bis(sulfanyl)octanamide (pH 7.4, 37°C) [Chuang 1984]
Specific activity in Bos taurus: 2.38 µmol/min/mg (partially purified E2 enzyme) [Chuang 1984]; recombinant enzyme [Chuang 1991]; 0.173 µmol/min/mg (purified recombinant apo-enzyme) [Chuang 2000]; 0.185 µmol/min/mg (purified native enzyme) [Chuang 2000]
Localisation in Bos taurus: mitochondrion [Chuang 1985, Ansari 1994]
Source tissue in Bos taurus: kidney [Chuang 1984, Ansari 1994]; liver [Chuang 1984, Chuang 1985, Hu 1986, Chuang 1991, Ansari 1994]
Variants in Bos taurus: H391N (enzymatically inactive) [Chuang 1991]; H391Q (enzymatically inactive) [Chuang 1991]
Subunits in Bos taurus: x * 52600, SDS-PAGE [Chuang 1984, Chuang 1985, Hu 1986]; subunit structure analysis by tryptic digest [Chuang 1985]; the 26 kDa fragment from tryptic digest is the catalytically active part of the enzyme [Chuang 1985]; lipoate-free inner E2 core: 26 kDa fragment contains the active site, 22 kDa fragment B is the subunit-binding domain, fragments are gained by tryptic digest [Hu 1986]; 24-mer (24 * 52000, SDS-PAGE) [Chuang 1991]; enzyme shows the E2 structure of 3 folded domains: lipoyl-bearing, E3-binding, and inner core, typical for all E2 protein of alpha-keto acid dehydrogenases [Chuang 1991]; assembly of 24 E2 subunits into a cubic structure, forming the core of the mammalian branched-chain alpha-keto acid dehydrogenase multienzyme complex [Chuang 1991]; recombinant apo-E2 is unable to reconstitute with recombinant E1 and E3 to an active branched-chain alpha-keto dehydrogenase, but recombinant holo-E2 is able to [Chuang 2000]; in vitro reconstitution of the 24-meric E2 inner core requires the chaperonins GroEL and GroES [Wynn 1994]; the 24-mer can be separated into active trimers of MW 84 kDa by incubation in 1.5 M guanidinium-HCl at 25°C, process is reversible, and removal of guanidinium-HCl leads to spontenaous reassembly to an active 24-mer [Wynn 1994]
Molecular weight in Bos taurus: 52600 Da (x * 52600, SDS-PAGE) [Chuang 1984, Chuang 1985, Hu 1986]; 52000 Da (24 * 52000, SDS-PAGE) [Chuang 1991]; 1116000 Da (amino acid determination and sedimentation equilibrium analysis) [Chuang 1991]; 84000 Da (E2-trimer, sucrose density gradient centrifugation in presence of the chaotropic reagent guanidinium-HCl) [Wynn 1994]
pH optimum in Bos taurus: 7.4 (assay at) [Chuang 1984]
Temperature optimum in Bos taurus: 37 °C (assay at) [Chuang 1984, Chuang 1985]
Cloning in Bos taurus: DNA sequence determination, overexpression of wild-type, lipol-free apo-enzyme, and mutants in Escherichia coli [Chuang 1991]; expression of apo-enzyme in Escherichia coli strain XL1-Blue, can be lipoylated in vitro [Chuang 2000]; expression of E2c, residues 161-421, fused to maltose-binding protein, which enhances the yield of the recombinant enzyme, in Escherichia coli [Wynn 1994]
Purification in Bos taurus: recombinant wild-type, apo-E2 enzyme, and mutants from Escherichia coli [Chuang 1991]; recombinant apo-enzyme E2 from Escherichia coli strain XL1-Blue [Chuang 2000]; recombinant E2c, residues 161-421, fused to maltose-binding protein from Escherichia coli [Wynn 1994]
Renaturation in Bos taurus: recombinant apo-E2 is unable to reconstitute with recombinant E1 and E3 to an active branched-chain alpha-keto dehydrogenase, but recombinant holo-E2 is able to [Chuang 2000]; E2c, completely unfolded in 4.5 M guanidinium chloride, is diluted 100fold at 25°C and refolded in 5 mM MgATP2- and a 4fold molar excess of chaperonins GroEL and GroES at pH 7.5, full activity is recovered after 45 min, an active GroEL-E2 24-mer is formed [Wynn 1994]; in vitro reconstitution of the 24-meric E2 inner core requires the chaperonins GroEL and GroES [Wynn 1994]
Names used in Bos taurus: enzyme is the E2 component of the multienzyme complex branched-chain alpha-keto acid dehydrogenase, i.e. branched-chain 2-oxo acid dehydrogenase [Chuang 1984, Chuang 1985, Hu 1986, Chuang 1991, Ansari 1994, Chuang 2000, Wynn 1994]

Protein in Homo sapiens: DBT (P11182) [Chuang 1991]; DBT (P11182) (DBT (P11182): gene E2; DBT (P11182): pseudogene E2) [Lau 1992a]; DBT (P11182) (gene E2, complete sequence) [Lau 1992b]; studied in [Ansari 1994, Perham 2000, Brautigam 2009]; DLD (P09622) (cf. EC 1.8.1.4) [Hull 2018]
Natural substrates and products in Homo sapiens: 2-methylpropanoyl-CoA + enzyme N6-(dihydrolipoyl)lysine -> CoA + enzyme N6-(S-[2-methylpropanoyl]dihydrolipoyl)lysine [Chuang 1991]; enzyme is a mitochondrial autoantigen, epitope mapping is performed to define the recognition sites by sera and T cells of patients suffering idopathic dilated cardiomyopathy and dilated cardiomyopathy [Ansari 1994]
Substrates and products in Homo sapiens: 2-methylpropanoyl-CoA + enzyme N6-(dihydrolipoyl)lysine -> CoA + enzyme N6-(S-[2-methylpropanoyl]dihydrolipoyl)lysine [Lau 1992a, Lau 1992b, Ansari 1994]; 2-methylpropanoyl-CoA + enzyme N6-(dihydrolipoyl)lysine -> CoA + enzyme N6-(S-[2-methylpropanoyl]dihydrolipoyl)lysine (enzyme contains 1 lipoyl residue per E2 chain of branched-chain 2-oxo acid dehydrogenase) [Perham 2000]; acetyl-CoA + dihydrolipoamide -> CoA + S-acetyldihydrolipoamide (part of the pyruvate dehydrogenase reaction) [Perham 2000]; acetyl-CoA + dihydrolipoamide -> CoA + S-acetyldihydrolipoamide (enzyme contains 2 lipoyl residues per E2 chain of pyruvate dehydrogenase complex) [Perham 2000]
Inhibitors (-) in Homo sapiens: inhibition tests of the multienzyme complex with sera from patients suffering the possibly autoimmune diseases idopathic dilated cardiomyopathy and dilated cardiomyopathy to perform epitope mapping, overview [Ansari 1994]
Function in Homo sapiens: physiological function (branched-chain amino acids are metabolized within both the vasculature and neurons in the human brain. Glutamate dehydrogenase isozymes, branched-chain aminotransferase and the branched-chain alpha-ketoacid dehydrogenase proteins may operate in conjunction with astrocytic glutamate transporters and glutamine synthetase to regulate the availability of glutamate) [Hull 2018]
Localisation in Homo sapiens: mitochondrion [Lau 1992a, Ansari 1994, Perham 2000]
Source tissue in Homo sapiens: liver [Chuang 1991, Ansari 1994]; fibroblast [Lau 1992a]; kidney [Lau 1992a]; lymphoblast [Lau 1992a]
Variants in Homo sapiens: F214C (natural splicing mutant from WG-34 cells, related to the maple syrup urine disease, phenotype of homo- and heterozygous mutations in humans) [Chuang 1991]
Subunits in Homo sapiens: assembly of 24 E2 subunits into a cubic structure, forming the core of the mammalian branched-chain alpha-keto acid dehydrogenase multienzyme complex [Chuang 1991]; lipoyl domains and inner core in the structure of multienzyme complex, overview [Perham 2000]; The human pyruvate dehydrogenase complex (PDC) is organized around a 60-meric dodecahedral core comprising the C-terminal domains of E2p and a noncatalytic component, E3-binding protein (E3BP), which specifically tethers E3 dimers to the PDC. Using an in vitro reconstituted PDC, densitometry, isothermal titration calorimetry, and analytical ultracentrifugation evidence provide that there are 40 copies of E2p and 20 copies of E3BP in the E2p/E3BP core. The overall maximal stoichiometry of this in vitro assembled PDC for E2p:E3BP:E1p:E3 is 40:20:40:20. [Brautigam 2009]
Cloning in Homo sapiens: gene E2, DNA sequence determination and analysis [Chuang 1991, Lau 1992a, Lau 1992b]; gene E2, mapping to chromosome 1p31 [Chuang 1991]; gene contains a mitochondrial targeting presequence [Lau 1992a]; pseudogene E2, DNA sequence determination and analysis, retroposon, gene corresponds to the complete mitochondrial presequence and the lipoyl-bearing domain encoded by exon I through IV of the functional gene E2 [Lau 1992a]; cloning of full length E2 and fragments, expression in Escherichia coli JM109 as fusion protein [Ansari 1994]; expressed as recombinant protein in Escherichia coli [Brautigam 2009]
Purification in Homo sapiens: recombinant E2 fusion protein from Escherichia coli, the tag is cleaved off by factor Xa [Ansari 1994]
Names used in Homo sapiens: enzyme is the E2 component of the multienzyme complex branched-chain alpha-keto acid dehydrogenase, i.e. branched-chain 2-oxo acid dehydrogenase [Chuang 1991, Lau 1992a, Lau 1992b, Ansari 1994, Perham 2000]; dihydrolipoyl transacetylase (enzyme is the E2 component of the human pyruvate dehydrogenase complex) [Brautigam 2009]; E2p (E2p is a component of the human multienzyme pyruvate dehydrogenase complex) [Brautigam 2009]; DLD [Hull 2018]

Protein in Oncorhynchus mykiss: Q8QHL7 (rainbow trout) [Hakozaki 2002]
Substrates and products in Oncorhynchus mykiss: 2-methylpropanoyl-CoA + enzyme N6-(dihydrolipoyl)lysine -> CoA + enzyme N6-(S-[2-methylpropanoyl]dihydrolipoyl)lysine [Hakozaki 2002]; 2-oxoglutaryl-CoA + dihydrolipoamide -> CoA + S-(2-oxoglutaryl)dihydrolipoamide (low activity) [Hakozaki 2002]; 3-methylisovaleryl-CoA + dihydrolipoamide -> CoA + S-(3-methylisovaleryl)dihydrolipoamide [Hakozaki 2002]; 4-methylthiobutyryl-CoA + dihydrolipoamide -> CoA + S-(4-methylthiobutyryl)dihydrolipoamide (low activity) [Hakozaki 2002]; butyryl-CoA + dihydrolipoamide -> CoA + S-butyryldihydrolipoamide [Hakozaki 2002]; isocaproyl-CoA + dihydrolipoamide -> CoA + S-isohexanoyldihydrolipoamide [Hakozaki 2002]; isovaleryl-CoA + dihydrolipoamide -> CoA + S-isovaleryldihydrolipoamide [Hakozaki 2002]; pyruvate is a poor substrate [Hakozaki 2002]
Specific activity in Oncorhynchus mykiss: 3.1 µmol/min/mg (purified enzyme, as part of the multienzyme complex, substrate isovaleryl-CoA) [Hakozaki 2002]
Localisation in Oncorhynchus mykiss: mitochondrion [Hakozaki 2002]
Source tissue in Oncorhynchus mykiss: liver [Hakozaki 2002]
Subunits in Oncorhynchus mykiss: x * 54000, SDS-PAGE [Hakozaki 2002]; reconstitution of the multienzyme complex branched-chain alpha-keto dehydrogenase [Hakozaki 2002]
Molecular weight in Oncorhynchus mykiss: 54000 Da (x * 54000, SDS-PAGE) [Hakozaki 2002]
Cloning in Oncorhynchus mykiss: DNA and amino acid sequence determination anad analysis [Hakozaki 2002]
Renaturation in Oncorhynchus mykiss: reconstitution of the multienzyme complex branched-chain alpha-keto dehydrogenase [Hakozaki 2002]
Names used in Oncorhynchus mykiss: enzyme is the E2 component of the multienzyme complex branched-chain alpha-keto acid dehydrogenase, i.e. branched-chain 2-oxo acid dehydrogenase [Hakozaki 2002]

Protein in Acidithiobacillus ferrooxidans: studied in [Perham 2000]
Substrates and products in Acidithiobacillus ferrooxidans: acetyl-CoA + dihydrolipoamide -> CoA + S-acetyldihydrolipoamide (enzyme contains 3 lipoyl residues per E2 chain of pyruvate dehydrogenase complex) [Perham 2000]; acetyl-CoA + dihydrolipoamide -> CoA + S-acetyldihydrolipoamide (part of the pyruvate dehydrogenase reaction) [Perham 2000]
Subunits in Acidithiobacillus ferrooxidans: lipoyl domains and inner core in the structure of multienzyme complex, overview [Perham 2000]; C-terminus of E2 is joined to the N-terminus of E3 in the pyruvate dehydrogenase complex, subunit organization [Perham 2000]
Names used in Acidithiobacillus ferrooxidans: enzyme is the E2 component of the multienzyme complex pyruvate dehydrogenase [Perham 2000]

Protein in Azotobacter vinelandii / Escherichia coli: studied in [Perham 2000]
Substrates and products in Azotobacter vinelandii / Escherichia coli: acetyl-CoA + dihydrolipoamide -> CoA + S-acetyldihydrolipoamide (enzyme contains 3 lipoyl residues per E2 chain of pyruvate dehydrogenase complex) [Perham 2000]; acetyl-CoA + dihydrolipoamide -> CoA + S-acetyldihydrolipoamide (part of the pyruvate dehydrogenase reaction) [Perham 2000]
Subunits in Azotobacter vinelandii / Escherichia coli: lipoyl domains and inner core in the structure of multienzyme complex, overview [Perham 2000]
Names used in Azotobacter vinelandii / Escherichia coli: enzyme is the E2 component of the multienzyme complex pyruvate dehydrogenase [Perham 2000]

Protein in Enterococcus faecalis: i.e. Enterococcus faecalis [Perham 2000]
Substrates and products in Enterococcus faecalis: acetyl-CoA + dihydrolipoamide -> CoA + S-acetyldihydrolipoamide (part of the pyruvate dehydrogenase reaction) [Perham 2000]; acetyl-CoA + dihydrolipoamide -> CoA + S-acetyldihydrolipoamide (enzyme contains 2 lipoyl residues per E2 chain of pyruvate dehydrogenase complex) [Perham 2000]
Subunits in Enterococcus faecalis: lipoyl domains and inner core in the structure of multienzyme complex, overview [Perham 2000]
Names used in Enterococcus faecalis: enzyme is the E2 component of the multienzyme complex pyruvate dehydrogenase [Perham 2000]

Protein in Saccharomyces cerevisiae: studied in [Perham 2000]
Substrates and products in Saccharomyces cerevisiae: acetyl-CoA + dihydrolipoamide -> CoA + S-acetyldihydrolipoamide (enzyme contains 1 lipoyl residue per E2 chain of pyruvate dehydrogenase complex) [Perham 2000]; acetyl-CoA + dihydrolipoamide -> CoA + S-acetyldihydrolipoamide (part of the pyruvate dehydrogenase reaction) [Perham 2000]
Localisation in Saccharomyces cerevisiae: mitochondrion [Perham 2000]
Names used in Saccharomyces cerevisiae: enzyme is the E2 component of the multienzyme complex pyruvate dehydrogenase [Perham 2000]

Protein in Zymomonas mobilis: studied in [Perham 2000]
Substrates and products in Zymomonas mobilis: acetyl-CoA + dihydrolipoamide -> CoA + S-acetyldihydrolipoamide (enzyme contains 1 lipoyl residue per E2 chain of pyruvate dehydrogenase complex) [Perham 2000]; acetyl-CoA + dihydrolipoamide -> CoA + S-acetyldihydrolipoamide (part of the pyruvate dehydrogenase reaction) [Perham 2000]
Subunits in Zymomonas mobilis: lipoyl domains and inner core in the structure of multienzyme complex, overview [Perham 2000]
Names used in Zymomonas mobilis: enzyme is the E2 component of the multienzyme complex pyruvate dehydrogenase [Perham 2000]

Protein in Cupriavidus necator / Haemophilus influenzae / Neisseria meningitidis: studied in [Perham 2000]
Substrates and products in Cupriavidus necator / Haemophilus influenzae / Neisseria meningitidis: acetyl-CoA + dihydrolipoamide -> CoA + S-acetyldihydrolipoamide (enzyme contains 3 lipoyl residues per E2 chain of pyruvate dehydrogenase complex) [Perham 2000]; acetyl-CoA + dihydrolipoamide -> CoA + S-acetyldihydrolipoamide (part of the pyruvate dehydrogenase reaction) [Perham 2000]
Names used in Cupriavidus necator / Haemophilus influenzae / Neisseria meningitidis: enzyme is the E2 component of the multienzyme complex pyruvate dehydrogenase [Perham 2000]

Protein in Geobacillus stearothermophilus: studied in [Perham 2000]
Substrates and products in Geobacillus stearothermophilus: acetyl-CoA + dihydrolipoamide -> CoA + S-acetyldihydrolipoamide (part of the pyruvate dehydrogenase reaction) [Perham 2000]
Subunits in Geobacillus stearothermophilus: lipoyl domains and inner core in the structure of multienzyme complex, overview [Perham 2000]
Names used in Geobacillus stearothermophilus: enzyme is the E2 component of the multienzyme complex pyruvate dehydrogenase [Perham 2000]

Protein in Streptomyces avermitilis: studied in [Cui 2017]
Cloning in Streptomyces avermitilis: expression in Escherichia coli [Cui 2017]
Application in Streptomyces avermitilis: synthesis (functional expression of the branched chain alpha-keto acid dehydrogenase complex in Escherichia coli by independent and selective optimization of individual subunit genes of the complex. Codon optimization significantly improves the expression of complex component proteins BkdH and LpdA1 but expression of dehydrogenase E1 alpha subunit BkdF and dehydrogenase E1 beta subunit BkdG depends on coexpression of the BkdH gene. The optimized branched chain alpha-keto acid dehydrogenase complex supplies sufficient short branched-chain acyl-CoA to synthesize phlorisovalerophenone) [Cui 2017]
Names used in Streptomyces avermitilis: BKDH [Cui 2017]

Protein in Drosophila melanogaster: studied in [Tsai 2020]
Application in Drosophila melanogaster: medicine (creation of a Drosophila model of maple syrup urine disease MSUD by knocking out the DBT gene, an ortholog of the human gene encoding the dihydrolipoamide branched chain transacylase (DBT) subunit of BCKDH. The homozygous DBT mutant larvae recapitulate an array of MSUD phenotypes, including aberrant branched-chain amino acid accumulation, developmental defects, poor mobile behavior and disrupted L-glutamate homeostasis. The DBT mutation causes neuronal apoptosis during the developmental progression of larval brains and severe impairment of retinal rhabdomeres. The DBT mutant shows elevated oxidative stress and higher lipid peroxidation accumulation in the larval brain. When the DBT mutants are administrated with antidiabetic drug metformin, the aberrances in branched-chain amino acid levels and motor behavior are ameliorated) [Tsai 2020]
Names used in Drosophila melanogaster: DBT [Tsai 2020]; dihydrolipoamide branched chain transacylase [Tsai 2020]

Protein in Rattus norvegicus: studied in [Klyuyeva 2008]
Names used in Rattus norvegicus: dihydrolipoyl transacetylase (enzyme is the E2 component of the multienzyme complex pyruvate dehydrogenase) [Klyuyeva 2008]; E2 (enzyme is component of the multienzyme complex pyruvate dehydrogenase) [Klyuyeva 2008]

Protein in Oryza sativa Indica Group: studied in [Usman 2020]
Function in Oryza sativa Indica Group: physiological function (mutation of promoter binding protein SPL16/GW8 leads to upregulation of pyruvate kinase, pyruvate dehydrogenase E1, dihydrolipoamide acetyltransferase component of pyruvate dehydrogenase complex, acetyltransferase component of pyruvate dehydrogenase complex, mitochondrial pyruvate carrier, 4-hydroxyphenylpyruvate dioxygenase, and dihydrolipoamide acetyltransferase component of pyruvate dehydrogenase complex. SPL16 mutations have the potential to boost the grain yield of rice) [Usman 2020]
Application in Oryza sativa Indica Group: agriculture (mutation of promoter binding protein SPL16/GW8 leads to upregulation of pyruvate kinase, pyruvate dehydrogenase E1, dihydrolipoamide acetyltransferase component of pyruvate dehydrogenase complex, acetyltransferase component of pyruvate dehydrogenase complex, mitochondrial pyruvate carrier, 4-hydroxyphenylpyruvate dioxygenase, and dihydrolipoamide acetyltransferase component of pyruvate dehydrogenase complex. SPL16 mutations have the potential to boost the grain yield of rice) [Usman 2020]

Protein in no activity in archaebacteria / no activity in Desulfovibrio africanus: studied in [Perham 2000]

Protein in Gallus gallus: Q98UJ6 [Hakozaki 2002]

References:
[Chuang 1984] Chuang, D.T.; Hu, C.C.; Ku, L.S.; Niu, W.L.; Myers, D.E.; Cox, R.P. Catalytic and structural properties of the dihydrolipoyl transacylase component of bovine branched-chain alpha-keto acid dehydrogenase (1984), J. Biol. Chem., 259, 9277-9284.
[Chuang 1985] Chuang, D.T.; Hu, C.W.; Ku, L.S.; Markovitz, P.J.; Cox, R.P. Subunit structure of the dihydrolipoyl transacylase component of branched-chain alpha-keto acid dehydrogenase complex from bovine liver. Characterization of the inner transacylase core (1985), J. Biol. Chem., 260, 13779-13786.
[Hu 1986] Hu, C.W.; Griffin, T.A.; Lau, K.S.; Cox, R.P.; Chuang, D.T. Subunit structure of the dihydrolipoyl transacylase component of branched-chain alpha-keto acid dehydrogenase complex from bovine liver. Mapping of the lipoyl-bearing domain by limited proteolysis (1986), J. Biol. Chem., 261, 343-349.
[Chuang 1991] Chuang, D.T.; Fisher, C.W.; Lau, K.S.; Griffin, T.A.; Wynn, R.M.; Cox, R.P. Maple syrup urine disease: domain structure, mutations and exon skipping in the dihydrolipoyl transacylase (E2) component of the branched-chain alpha-keto acid dehydrogenase complex (1991), Mol. Biol. Med., 8, 49-63.
[Lau 1992a] Lau, K.S.; Herring, W.J.; Chuang, J.L.; McKean, M.; Danner, D.J.; Cox, R.P.; Chuang, D.T. Structure of the gene encoding dihydrolipoyl transacylase (E2) component of human branched chain alpha-keto acid dehydrogenase complex and characterization of an E2 pseudogene (1992), J. Biol. Chem., 267, 24090-24096.
[Lau 1992b] Lau, K.S.; Chuang, J.L.; Herring, W.J.; Danner, D.J.; Cox, R.P.; Chuang, D.T. The complete cDNA sequence for dihydrolipoyl transacylase (E2) of human branched-chain alpha-keto acid dehydrogenase complex (1992), Biochim. Biophys. Acta, 1132, 319-321.
[Ansari 1994] Ansari, A.A.; Neckelmann, N.; Villinger, F.; Leung, P.; Danner, D.J.; Brar, S.S.; Zhao, S.; Gravanis, M.B.; Mayne, A.; Gershwin, M.E. Epitope mapping of the branched chain alpha-ketoacid dehydrogenase dihydrolipoyl transacylase (BCKD-E2) protein that reacts with sera from patients with idiopathic dilated cardiomyopathy (1994), J. Immunol., 153, 4754-4765.
[Perham 2000] Perham, R.N. Swinging arms and swinging domains in multifunctional emzymes: catalytic machines for multistep reactions (2000), Annu. Rev. Biochem., 69, 961-1004.
[Chuang 2000] Chuang, J.L.; Davie, J.R.; Wynn, R.M.; Chuang, D.T. Production of recombinant mammalian holo-E2 and E3 and reconstitution of functional branched-chain alpha-keto acid dehydrogenase complex with recombinant E1 (2000), Methods Enzymol., 324, 192-200.
[Hakozaki 2002] Hakozaki, M.; Ono, K.; Suzuki, T.; Hata, H.; Mori, T.; Kochi, H. Characterization of rainbow trout branched-chain alpha-keto acid dehydrogenase complex: inter-domain segments of the E2 component affect the overall activity (2002), Comp. Biochem. Physiol. B Biochem. Mol. Biol., 132, 433-442.
[Wynn 1994] Wynn, R.M.; Davie, J.R.; Zhi, W.; Cox, R.P.; Chuang, D.T. Invitro reconstitution of the 24-meric E2 inner core of bovine mitochondrial branched-chain alpha-keto acid dehydrogenase complex: requirements for chaperonins GroEL and GroES (1994), Biochemistry, 33, 8962-8968.
[Klyuyeva 2008] Klyuyeva, A.; Tuganova, A.; Popov, K.M. Allosteric coupling in pyruvate dehydrogenase kinase 2 (2008), Biochemistry, 47, 8358-8366.
[Brautigam 2009] Brautigam, C.A.; Wynn, R.M.; Chuang, J.L.; Chuang, D.T. Subunit and catalytic component stoichiometries of an in vitro reconstituted human pyruvate dehydrogenase complex (2009), J. Biol. Chem., 284, 13086-13098.
[Cui 2017] Cui, Q.; Zhou, F.; Liu, W.; Tao, Y. Avermectin biosynthesis stable functional expression of branched chain alpha-keto acid dehydrogenase complex from Streptomyces avermitilis in Escherichia coli by selectively regulating individual subunit gene expression (2017), Biotechnol. Lett., 39, 1567-1574 .
[Tsai 2020] Tsai, H.Y.; Wu, S.C.; Li, J.C.; Chen, Y.M.; Chan, C.C.; Chen, C.H. Loss of the Drosophila branched-chain alpha-keto acid dehydrogenase complex (BCKDH) results in neuronal dysfunction (2020), Dis. Model. Mech., 13, dmm044750 .
[Usman 2020] Usman, B.; Nawaz, G.; Zhao, N.; Liao, S.; Qin, B.; Liu, F.; Liu, Y.; Li, R. Programmed editing of rice ( Oryza sativa L.) OsSPL16 gene using CRISPR/Cas9 improves grain yield by modulating the expression of pyruvate enzymes and cell cycle proteins (2020), Int. J. Mol. Sci., 22, 249 .
[Hull 2018] Hull, J.; Usmari Moraes, M.; Brookes, E.; Love, S.; Conway, M. Distribution of the branched-chain alpha-ketoacid dehydrogenase complex E1alpha subunit and glutamate dehydrogenase in the human brain and their role in neuro-metabolism (2018), Neurochem. Int., 112, 49-58 .